JAK3-STAT5A complex
Homo sapiens, CORUM

Janus kinase (JAK) is a family of cytoplasmic non-receptor tyrosine kinases that includes four members, namely JAK1, JAK2, JAK3, and TYK2. The JAKs transduce cytokine signaling through the JAK-STAT pathway, which regulates the transcription of several genes involved in inflammatory, immune, and cancer conditions (PMID: 35631587). Jak3 is essential for the cytokine receptor common gamma chain-mediated signaling. During activation of Jak3, tyrosine residues are phosphorylated and potentially regulate its kinase activity. Mutations concerning phosphorylation sites of Jak3 play a role in negative regulation of Jak3-mediated STAT5 signaling cascade upon IL-2-stimulation (PMID: 35192696).

Functions: cell surface receptor signaling pathway via JAK-STAT; cytokine-mediated signaling pathway; activation of Janus kinase activity; transcription regulator activator activity; protein tyrosine kinase binding
Drugs: The JAK3 inhibitor delgocitinib shows one conventional hydrogen bond with Leu905 and an electrostatic interaction (attractive charge) with Asp967. A high inhibitory activity against JAK3 was found with with peficitinib and tofacitinib (drugs with drug targets JAK1, JAK2, and JAK3 against Rheumatoid arthritis, Psoriatic arthritis, Ulcerative colitis, Juvenile idiopathic arthritis, Ankylosing spondylitis). Ritlecitinib is an irreversible inhibitor of JAK3, which is currently under evaluation in clinical trials in humans. The inhibitory activity of ritlecitinib was mediated by a covalent interaction with Cys909 residue in JAK3 (PMID: 35631587).
Cell line: HEK293T cells, HuT78 cells
Purification: far western blotting; western blot; flag tag
Reference: PMID 35192696

Subunits (2):
- JAK3 (Janus kinase 3): Tyrosine-protein kinase JAK3
- STAT5A (signal transducer and activator of transcription 5A): Signal transducer and activator of transcription 5A
